Fatty acid biosynthesis in Caenorhabditis elegans
Subsystem of Yilmaz2016 - Genome scale metabolic model - Caenorhabditis elegans (iCEL1273) (BioModels MODEL1604210000), a genome-scale metabolic model of Caenorhabditis elegans. It holds 3 reactions and 3 genes.

1. Acetyl-CoA:carbon-dioxide ligase (ADP-forming); biotin-carboxyl-carrier-protein:carbon-dioxide ligase (ADP-forming) (RCC0019)
   Acetyl-CoA + ATP + Bicarbonate <-> ADP + H+ + Malonyl-CoA + Phosphate  (cytosol)
   Genes: T28F3.5 or pod-2

2. fatty acid synthetase (palmitate, n-C16:0) (RCC0020)
   Acetyl-CoA + 20 H+ + 7 Malonyl-CoA + 14 Nicotinamide adenine dinucleotide phosphate - reduced -> 7 CO2 + 8 Coenzyme A + 6 H2O + Hexadecanoate (n-C16:0) + 14 Nicotinamide adenine dinucleotide phosphate  (cytosol)
   Genes: fasn-1

3. fatty acid synthetase (n-C14:0) (RCC0145)
   Acetyl-CoA + 17 H+ + 6 Malonyl-CoA + 12 Nicotinamide adenine dinucleotide phosphate - reduced -> 6 CO2 + 7 Coenzyme A + 5 H2O + 12 Nicotinamide adenine dinucleotide phosphate + tetradecanoate (n-C14:0)  (cytosol)
   Genes: fasn-1